Participants:
- a 1-O-alkyl-sn-glycero-3-phosphocholine [1-alkyl-sn-glycero-3-phosphocholine]: CHEBI:30909; formula C8H19NO6PR, charge 0; SMILES *OC[C@@H](O)COP(=O)([O-])OCC[N+](C)(C)C
- H2O [water]: CHEBI:15377; formula H2O, charge 0; SMILES O
- a 1-O-alkyl-sn-glycerol [1-O-alkyl-sn-glycerol]: CHEBI:15850; formula C3H7O3R, charge 0; SMILES *OC[C@@H](O)CO
- phosphocholine [choline phosphate(1−)]: CHEBI:295975; formula C5H13NO4P, charge -1; SMILES C[N+](C)(C)CCOP(=O)([O-])[O-]
- H(+) [hydron]: CHEBI:15378; formula H, charge 1; SMILES [H+]
Reaction SMILES (left to right): *OC[C@@H](O)COP(=O)([O-])OCC[N+](C)(C)C.[H]O[H]>>*OC[C@@H](O)CO.C[N+](C)(C)CCOP(=O)([O-])[O-].[H+]
Status: approved, chemically balanced.

Enzymes curated in Swiss-Prot (8 proteins, 8 organisms):
- Mus musculus (Mouse): Enpp6, Glycerophosphocholine cholinephosphodiesterase ENPP6 (Q8BGN3; physiological direction left-to-right; experimental; PMID:15788404)
- Bos taurus (Bovine): ENPP6, Glycerophosphocholine choline phosphodiesterase ENPP6 (F1N5C8; physiological direction left-to-right; by similarity)
- Danio rerio (Zebrafish) (Brachydanio rerio): enpp6, Glycerophosphocholine cholinephosphodiesterase ENPP6 (Q5BKW7; physiological direction left-to-right; by similarity)
- Homo sapiens (Human): ENPP6, Glycerophosphocholine cholinephosphodiesterase ENPP6 (Q6UWR7; physiological direction left-to-right; by similarity)
- Pongo abelii (Sumatran orangutan) (Pongo pygmaeus abelii): ENPP6, Glycerophosphocholine cholinephosphodiesterase ENPP6 (Q5RB45; physiological direction left-to-right; by similarity)
- Rattus norvegicus (Rat): Enpp6, Glycerophosphocholine cholinephosphodiesterase ENPP6 (B0BND0; physiological direction left-to-right; by similarity)
- Sus scrofa (Pig): ENPP6, Glycerophosphocholine cholinephosphodiesterase ENPP6 (Q58D68; physiological direction left-to-right; by similarity)
- Xenopus laevis (African clawed frog): enpp6, Glycerophosphocholine cholinephosphodiesterase ENPP6 (Q6DDP3; physiological direction left-to-right; by similarity)

Literature: PMID:15788404

These participants make up RHEA:36083: a 1-O-alkyl-sn-glycero-3-phosphocholine + H2O = a 1-O-alkyl-sn-glycerol + phosphocholine + H(+)
General form of 2 reaction(s):
- 1-O-hexadecyl-sn-glycero-3-phosphocholine + H2O = 1-O-hexadecyl-sn-glycerol + phosphocholine + H(+) (RHEA:36087)
- 1-O-octadecyl-sn-glycero-3-phosphocholine + H2O = 1-O-octadecyl-sn-glycerol + phosphocholine + H(+) (RHEA:39923)
